Organism: Hylobates lar (Lar gibbon) (White-handed gibbon)

Member: Galactoside alpha-(1,2)-fucosyltransferase 2, gene FUT2, UniProt Q9TTC7, EC 2.4.1.69, 2.4.1.344
  a beta-D-galactosyl-(1->3)-N-acetyl-beta-D-glucosaminyl derivative + GDP-beta-L-fucose => an alpha-L-Fuc-(1->2)-beta-D-Gal-(1->3)-beta-D-GlcNAc derivative + GDP + H(+) [RHEA:50664]
  a beta-D-galactosyl-(1->4)-N-acetyl-beta-D-glucosaminyl derivative + GDP-beta-L-fucose => an alpha-L-Fuc-(1->2)-beta-D-Gal-(1->4)-beta-D-GlcNAc derivative + GDP + H(+) [RHEA:50668]
  a neolactoside nLc4Cer + GDP-beta-L-fucose => a neolactoside IV(2)-alpha-Fuc-nLc4Cer + GDP + H(+) [RHEA:48800]
  a neolactoside nLc4Cer(d18:1(4E)) + GDP-beta-L-fucose => a neolactoside IV(2)-alpha-Fuc-nLc4Cer(d18:1(4E)) + GDP + H(+) [RHEA:48304]
  a ganglioside GM1 + GDP-beta-L-fucose => a ganglioside Fuc-GM1 + GDP + H(+) [RHEA:48292]
  a ganglioside GA1 + GDP-beta-L-fucose => a ganglioside Fuc-GA1 + GDP + H(+) [RHEA:48320]
  Lc4Cer + GDP-beta-L-fucose => alpha-L-fucosyl-(1->2)-beta-D-galactosyl-(1->3)-N-acetyl-beta-D-glucosaminyl-(1->3)-beta-D-galactosyl-(1->4)-beta-D-glucosyl-(1<->1')-ceramide + GDP + H(+) [RHEA:48792]
  a beta-D-Gal-(1->3)-beta-D-GlcNAc-(1->3)-beta-D-Gal-(1->4)-beta-D-Glc-(1<->1')-Cer(d18:1(4E)) + GDP-beta-L-fucose => alpha-L-fucosyl-(1->2)- beta-D-galactosyl-(1->3)-N-acetyl-beta-D-glucosaminyl-(1->3)-beta-D-galactosyl-(1->4)-beta-D-glucosyl-(1<->1')-N-acylsphing-4-enine + GDP + H(+) [RHEA:32175]
  a ganglioside GD1b + GDP-beta-L-fucose => a ganglioside Fuc-GD1b + GDP + H(+) [RHEA:48324]
  a ganglioside GM1 (d18:1(4E)) + GDP-beta-L-fucose => a ganglioside Fuc-GM1 (d18:1(4E)) + GDP + H(+) [RHEA:42040]
  a globoside GalGb4Cer (d18:1(4E)) + GDP-beta-L-fucose => a globoside Globo-H (d18:1(4E)) + GDP + H(+) [RHEA:42044]
  a lactoside III(4)-a-Fuc-Lc4Cer + GDP-beta-L-fucose => a lactoside IV(2),III(4)-a-[Fuc]2-Lc4Cer + GDP + H(+) [RHEA:62616]
  beta-D-galactosyl-(1->3)-N-acetyl-D-galactosamine + GDP-beta-L-fucose => alpha-L-fucosyl-(1->2)-beta-D-galactosyl-(1->3)-N-acetyl-D-galactosamine + GDP + H(+) [RHEA:62964]
  Location: Golgi apparatus, Golgi stack membrane; Single-pass type II membrane protein
  Function: Catalyzes the transfer of L-fucose, from a guanosine diphosphate-beta-L-fucose, to the terminal galactose on both O- and N-linked glycans chains of cell surface glycoproteins and glycolipids and the resulting epitope regulates several processes such as cell-cell interaction including host-microbe interaction, cell surface expression and cell proliferation. Preferentially fucosylates gangliosides GA1 and GM1 in the antrum, cecum and colon and in the female reproductive organs. Fucosylated host glycoproteins or glycolipids mediate interaction with intestinal microbiota influencing its composition. Creates a soluble precursor oligosaccharide FuC-alpha ((1,2)Galbeta-) called the H antigen which is an essential substrate for the final step in the soluble ABO blood group antigen synthesis pathway.
  Evidence for the pathway: by similarity
Member: 4-galactosyl-N-acetylglucosaminide 3-alpha-L-fucosyltransferase FUT5, gene FUT5, UniProt Q8HYJ3, EC 2.4.1.152, 2.4.1.65
  a beta-D-galactosyl-(1->3)-N-acetyl-beta-D-glucosaminyl derivative + GDP-beta-L-fucose => a beta-D-galactosyl-(1->3)-[alpha-L-fucosyl-(1->4)]-N-acetyl-beta-D-glucosaminyl derivative + GDP + H(+) [RHEA:23628]
  an N-acetyl-alpha-neuraminyl-(2->3)-beta-D-galactosyl-(1->4)-N-acetyl-beta-D-glucosaminyl derivative + GDP-beta-L-fucose => an alpha-Neu5Ac-(2->3)-beta-D-Gal-(1->4)-[alpha-L-Fuc-(1->3)]-beta-D-GlcNAc derivative + GDP + H(+) [RHEA:56076]
  an alpha-Neu5Ac-(2->3)-beta-D-Gal-(1->4)-beta-D-GlcNAc-(1->3)-beta-D-Gal-(1->4)-[alpha-L-Fuc-(1->3)]-beta-D-GlcNAc derivative + GDP-beta-L-fucose => an alpha-Neu5Ac-(2->3)-beta-D-Gal-(1->4)-[alpha-L-Fuc-(1->3)]-beta-D-GlcNAc-(1->3)-beta-D-Gal-(1->4)-[alpha-L-Fuc-(1->3)]-beta-D-GlcNAc derivative + GDP + H(+) [RHEA:52864]
  a beta-D-galactosyl-(1->4)-N-acetyl-beta-D-glucosaminyl derivative + GDP-beta-L-fucose => a beta-D-galactosyl-(1->4)-[alpha-L-fucosyl-(1->3)]-N-acetyl-beta-D-glucosaminyl derivative + GDP + H(+) [RHEA:14257]
  a neolactoside nLc4Cer + GDP-beta-L-fucose => a neolactoside III(3)-alpha-Fuc-nLc4Cer + GDP + H(+) [RHEA:48376]
  a neolactoside nLc6Cer + GDP-beta-L-fucose => beta-D-galactosyl-(1->4)-N-acetyl-beta-D-glucosaminyl-(1->3)-beta-D-galactosyl-(1->4)-[alpha-L-fucosyl-(1->3)]-N-acetyl-beta-D-glucosaminyl-(1->3)-beta-D-galactosyl-(1->4)-beta-D-glucosyl-(1<->1')-ceramide + GDP + H(+) [RHEA:48364]
  a neolactoside nLc6Cer(d18:1(4E)) + GDP-beta-L-fucose => a neolactoside III(3)-alpha-Fuc-nLc6Cer(d18:1(4E)) + GDP + H(+) [RHEA:48336]
  a neolactoside nLc4Cer(d18:1(4E)) + GDP-beta-L-fucose => a neolactoside III(3)-alpha-Fuc-nLc4Cer(d18:1(4E)) + GDP + H(+) [RHEA:48332]
  a neolactoside VI(3)-alpha-NeuNAc-nLc6Cer + GDP-beta-L-fucose => a neolactoside VI(3)-alpha-NeuAc,III(3)-alphaFuc-nLc6Cer + GDP + H(+) [RHEA:48352]
  beta-D-galactosyl-(1->4)-N-acetyl-D-glucosamine + GDP-beta-L-fucose => beta-D-galactosyl-(1->4)-[alpha-L-fucosyl-(1->3)]-N-acetyl-D-glucosamine + GDP + H(+) [RHEA:62824]
  N-acetyl-alpha-neuraminosyl-(2->3)-beta-D-galactosyl-(1->4)-N-acetyl-beta-D-glucosamine + GDP-beta-L-fucose => N-acetyl-alpha-neuraminosyl-(2->3)-beta-D-galactosyl-(1->4)-[alpha-L-fucosyl-(1->3)]-N-acetyl-beta-D-glucosamine + GDP + H(+) [RHEA:62836]
  alpha-L-Fuc-(1->2)-beta-D-Gal-(1->4)-D-GlcNAc + GDP-beta-L-fucose = alpha-L-Fuc-(1->2)-beta-D-Gal-(1->4)-[alpha-L-Fuc-(1->3)]-D-GlcNAc + GDP + H(+) [RHEA:62900]
  an alpha-Neu5Ac-(2->3)-beta-D-Gal-(1->3)-D-GlcNAc derivative + GDP-beta-L-fucose => an alpha-Neu5Ac-(2->3)-beta-D-Gal-(1->3)-[alpha-L-Fuc-(1->4)]-beta-D-GlcNAc derivative + GDP + H(+) [RHEA:62904]
  Location: Golgi apparatus, Golgi stack membrane; Single-pass type II membrane protein
  Evidence for the pathway: by similarity

Pathway: protein glycosylation (protein modification) in Hylobates lar (Lar gibbon) (White-handed gibbon).
